Pathway: flavonoid biosynthesis
Organism: Pinus sylvestris (Scotch pine)

Class: Secondary metabolite biosynthesis

Member: Chalcone synthase, gene CHS, UniProt P30079, EC 2.3.1.74
  (E)-4-coumaroyl-CoA + 3 malonyl-CoA + 3 H(+) = 2',4,4',6'-tetrahydroxychalcone + 3 CO2 + 4 CoA [RHEA:11128]
